RHEA:52196: (E)-phenylacetaldehyde oxime + reduced [NADPH--hemoprotein reductase] + O2 = 1-aci-nitro-2-(phenyl)ethane + oxidized [NADPH--hemoprotein reductase] + H2O + H(+)

Left side:
- (E)-phenylacetaldehyde oxime: CHEBI:47793; formula C8H9NO, charge 0; SMILES O/N=C/Cc1ccccc1
- reduced [NADPH--hemoprotein reductase]: GENERIC:11964; reactive part FMNH2 (CHEBI:57618)
- O2 [dioxygen]: CHEBI:15379; formula O2, charge 0; SMILES O=O
Right side:
- 1-aci-nitro-2-(phenyl)ethane: CHEBI:136829; formula C8H9NO2, charge 0; SMILES [O-][N+](O)=CCc1ccccc1
- oxidized [NADPH--hemoprotein reductase]: GENERIC:11965; reactive part FMN (CHEBI:58210)
- H2O [water]: CHEBI:15377; formula H2O, charge 0; SMILES O
- H(+) [hydron]: CHEBI:15378; formula H, charge 1; SMILES [H+]
Reaction SMILES (left to right): O/N=C/CC1=CC=CC=C1.CC1=C(C)C=C2C(=C1)NC1=C(NC(=O)NC1=O)N2C[C@H](O)[C@H](O)[C@H](O)COP(=O)([O-])[O-].O=O>>[O-][N+](O)=CCC1=CC=CC=C1.CC1=C(C)C=C2C(=C1)/N=C1/C(=O)[N-]C(=O)N=C1N2C[C@H](O)[C@H](O)[C@H](O)COP(=O)([O-])[O-].[H]O[H].[H+]
Status: approved, chemically balanced.
Cross-references: MetaCyc RXN-11412; KEGG R11738
Comment: RHEA:52196 part of RHEA:52192

Literature: PMID:12970475, PMID:11158532, PMID:21712415
